Wnt1/Fzd-1/Beta-catenin signaling as a candidate regulatory circuit controlling mesencephalic dopaminergic neuron-astrocyte crosstalk
A Wnt1 regulated Frizzled-1/β-Catenin signaling pathway as a candidate regulatory circuit controlling mesencephalic dopaminergic neuron-astrocyte crosstalk: Therapeutical relevance for neuron survival and neuroprotection. Francesca L'Episcopo, et al. Mol Neurodegener. 2011;6:49-49. PMC3162575, F12

Schematic illustration of Wnt1/Fzd-1/β-catenin signaling as a candidate regulatory circuit controlling mesencephalic dopaminergic neuron-astrocyte crosstalk. Crosstalk between astrocytes and DA neurons represent a cardinal neuroprotective mechanism against inflammation, oxidative stress and growth factor deprivation (10). Here astrocyte-DA neuron crosstalk via Wnt1 is emphasized. Astrocyte-derived Wnt, via activation of Fzd-1 receptors, may contribute to maintain the integrity of DA neurons by influencing Wnt signaling components, including blockade of GSK-3β-induced phosphorylation (P) and proteosomal degradation of the neuronal pool of β-catenin. Stabilized β-catenin can translocate into the nucleus and associate with a family of transcription factors and regulate the expression of Wnt target genes involved in DA neuron survival. β-catenin may also function as a pivotal defense molecule against oxidative stress (79), and can act as a coactivator for several nuclear receptors involved in the maintenance/protection of DA neurons (81). Crosstalk with up-stream survival pathways converging to β-catenin stabilization can also be envisaged (26, 27). Neurotoxic injury or increased oxidative load as a result of aging may antagonize Wnt/β-catenin signaling in DA neurons by up-regulating active GSK-3β, leading to β-catenin degradation and increased DA neuron vulnerability, which may underlie a progressive DA neuron deficit. Neuronal injury also triggers reactive astrocyte expression of a panel of growth and neurotrophic factors, anti-oxidant and neuroprotective mechanisms, among which astrocyte Wnt1 via Fzd-1 receptors may function as a vital component of DA neurons self-protective machinery shifting the balance towards the programming of cell survival/neurorescue.

Candidate Mus musculus genes, from OCR of the figure and alias matching: da, Ctnnb1, Wnt1
